Beta-cleaved-C-terminal-APP-Peptide (cpd22462) in ModelSEED biochemistry

Synonyms: a beta-cleaved C-terminal membrane-associated APP peptide

MetaCyc Beta-cleaved-C-terminal-APP-Peptide

Formed in:
- Beta-amyloid-precursor-proteins <=> Beta-cleaved-C-terminal-APP-Peptide + Beta-cleaved-soluble-APP (rxn22057, EC 3.4.23.45)
- H2O + Beta-amyloid-precursor-proteins <=> Beta-cleaved-C-terminal-APP-Peptide + Beta-cleaved-soluble-APP (rxn47683, EC 3.4.23.45, 3.4.23.46)